MNXR116793: RXN-11238.c

Reaction: (E)-4-coumaroyl-CoA (MNXM1363816) = (E)-cinnamoyl-CoA (MNXM1372622)
Not balanced or not checked.
Compounds:
- (E)-4-coumaroyl-CoA (MNXM1363816; chebi:85008), C30H38N7O18P3S, charge -4, SMILES CC(C)(COP(=O)([O-])OP(=O)([O-])OC[C@H]1O[C@@H](N2C=NC3=C2N=CN=C3N)[C@H](O)[C@@H]1OP(=O)([O-])[O-])[C@@H](O)C(=O)NCCC(=O)NCCSC(=O)/C=C/C1=CC=C(O)C=C1
- (E)-cinnamoyl-CoA (MNXM1372622; chebi:57252), C30H38N7O17P3S, charge -4, SMILES CC(C)(COP(=O)([O-])OP(=O)([O-])OC[C@H]1O[C@@H](N2C=NC3=C2N=CN=C3N)[C@H](O)[C@@H]1OP(=O)([O-])[O-])[C@@H](O)C(=O)NCCC(=O)NCCSC(=O)/C=C/C1=CC=CC=C1

The same reaction in each source database:
- ModelSEED rxn21566 (RXN-11238.c): Cinnamoyl-CoA = 4-Coumaroyl-CoA
